Organism: Geobacter metallireducens (strain ATCC 53774 / DSM 7210 / GS-15)

Member: Phosphate acyltransferase, gene plsX (Gmet_1598), UniProt Q39V94, EC 2.3.1.274
  a fatty acyl-[ACP] + phosphate = an acyl phosphate + holo-[ACP] [RHEA:42292]
  Location: Cytoplasm
  Evidence for the pathway: by sequence model
Member: Glycerol-3-phosphate acyltransferase, gene plsY (Gmet_3020), UniProt Q39R89, EC 2.3.1.275
  an acyl phosphate + sn-glycerol 3-phosphate = a 1-acyl-sn-glycero-3-phosphate + phosphate [RHEA:34075]
  Location: Cell inner membrane; Multi-pass membrane protein
  Function: Catalyzes the transfer of an acyl group from acyl-phosphate (acyl-PO(4)) to glycerol-3-phosphate (G3P) to form lysophosphatidic acid (LPA). This enzyme utilizes acyl-phosphate as fatty acyl donor, but not acyl-CoA or acyl-ACP.
  Evidence for the pathway: by sequence model

Pathway: phospholipid metabolism (lipid metabolism) in Geobacter metallireducens (strain ATCC 53774 / DSM 7210 / GS-15).
